Curated chemical-gene interactions, Comparative Toxicogenomics Database
Organism: Sus scrofa

Effects on cell and tissue processes:
- [bisphenol A affects amino acid metabolic process] which results in decreased abundance of the compound, in Endometrium, Cells, Cultured, Organoids (PMID 38848930)
- [bisphenol A affects amino acid metabolic process] which results in decreased secretion of the compound, in Endometrium, Cells, Cultured, Organoids, Extracellular Fluid (PMID 38848930)
- [bisphenol A affects cellular amino acid homeostasis] which results in decreased export of the compound, in Trophoblasts, Cell Line (PMID 32710935)
- [deoxynivalenol affects regulation of glucose metabolic process] which results in increased abundance of the compound, in Intestinal Mucosa, Cell Line (PMID 35307453)

Compound: Aspartic Acid (MeSH D001224)
